A lipid-related gene of Homo sapiens (LIPID MAPS Proteome Database).

Summary: The protein encoded by this gene is a bifunctional enzyme that is involved in the peroxisomal beta-oxidation pathway for fatty acids. It also acts as a catalyst for the formation of 3-ketoacyl-CoA intermediates from both straight-chain and 2-methyl-branched-chain fatty acids. Defects in this gene that affect the peroxisomal fatty acid beta-oxidation activity are a cause of D-bifunctional protein deficiency (DBPD). An apparent pseudogene of this gene is present on chromosome 8. Multiple alternatively spliced transcript variants encoding distinct isoforms have been found for this gene. [provided by RefSeq, May 2014]
Similarity: Belongs to the short-chain dehydrogenases/reductases (SDR) family.
KEGG pathways: Peroxisome; Primary bile acid biosynthesis
Reactome pathways: alpha-linolenic acid (ALA) metabolism
GO function: oxidoreductase activity (IEA)
Domains: Glucose/ribitol dehydrogenase; HotDog domain; MaoC-like domain; NAD(P)-binding domain; SCP2 sterol-binding domain; Short-chain dehydrogenase/reductase SDR; Short-chain dehydrogenase/reductase, conserved site

Name of this entry: HSD17B4, hydroxysteroid (17-beta) dehydrogenase 4 (Homo sapiens).